Organism: Homo sapiens
Source: CORUM
Cell line: skin
Purification: confirmational text mining
Reference: PMID 10711425

Subunits (3):
- CD9 (CD9 molecule): CD9 antigen
- ITGA6 (integrin subunit alpha 6): Integrin alpha-6
- ITGB4 (integrin subunit beta 4): Integrin beta-4

Complex: ITGA6-ITGB4-CD9 complex
Synonyms: integrin complex
Functions: cell motility
